Enzyme: Deleted entry
EC 2.5.1.13
